Automatic matches of the figure's words to Homo sapiens gene names (unchecked): MTOR, SIRT1, HSF1

Caption: Upregulation of HSPs through the PI3K/AKT/mTOR, AMPK, and SIRT1 signaling pathways. PI3K: Phosphoinositide 3-Kinase; AKT: AK Strain Transforming; mTOR: Mechanistic Target of Rapamycin; PKA: Protein Kinase A; CREB: cAMP Response Element-Binding Protein; CRE: cAMP Response Element; SIRT1: Sirtuin 1; HSF-1: Heat Shock Transcription Factor 1; JNK: c-Jun N-terminal Kinase; c-Jun: v-jun Avian Sarcoma Virus 17 Oncogene Homolog; AMP: Adenosine Monophosphate; AMPK: AMP-activated Protein Kinase
Paper: HSP70-Mediated Autophagy-Apoptosis-Inflammation Network and Neuroprotection Induced by Heat Acclimatization. Yuchen Su, et al. Biology (Basel). 2025 Jul;14(7). PMC12292420, F2
Pathway figure: Upregulation of HSPs through the PI3K/AKT/mTOR, AMPK, and SIRT1 signaling pathways
